HrcA regulon
Lactobacillus fermentum IFO 3956, RegPrecise 3

Biological process: Heat shock response
Effector: Heat shock
Regulator family: HrcA
Regulator locus tag: LAF_0749
Regulog: HrcA - Lactobacillaceae
Regulator type: Transcription factor
Regulation mode: repressor
Size: 8 genes in 4 operons
Method: comparative genomics reconstruction; positions are relative to the first gene's start codon

Regulated operons:
Operon clpL
  Site: TTAGCATTAGTTGCCAATCAGTGCTAA at -190 (score 5.6)
  clpL (LAF_1388): ATP-dependent Clp protease, ATP-binding subunit
Operon groS-groL
  Site: TTAGCACTTGAGGGGGTTGAGTGCTAG at -87 (score 5.7)
  groS (LAF_0325): Heat shock protein 60 family co-chaperone GroES
  groL (LAF_0326): Heat shock protein 60 family chaperone GroEL
Operon hrcA-grpE-dnaK-dnaJ
  Site: TTAGCACTTAGATGGCCAGAGTGCTAA at -33 (score 6.4)
  hrcA (LAF_0749): Heat shock response transcriptional regulator HrcA, HrcA family
  grpE (LAF_0750): Heat shock protein GrpE
  dnaK (LAF_0751): Chaperone protein DnaK
  dnaJ (LAF_0752): Chaperone protein DnaJ
Operon clpP
  Site: TTAGCAAACAGTACTAACTAGTGCTAA at -44 (score 5.5)
  clpP (LAF_0360): ATP-dependent Clp protease proteolytic subunit (EC 3.4.21.92)
